Organism: Homo sapiens
Source: PhosphoSitePlus regulatory sites

Modified sites with a known effect (1):
- T77 phosphorylation: SSSCGKDtPSKKRKL | function: enzymatic activity, induced | process: cell growth, induced; translation, induced | protein binding: KPNA2 (disrupted) | PMID 26942677

Protein: RNMT (RNA guanine-7 methyltransferase)
Protein type: EC 2.1.1.56; METHYLTRANSFERASE; Methyltransferase; RNA processing
UniProt: O43148
